The Uncharacterized DUF202/YidH (YidH) Family (TC 9.B.51)

Transporter Classification Database family. Class 9: Incompletely Characterized Transport Systems; subclass 9.B: Putative transport proteins. Superfamily: Polyphosphate Polymerase/YidH (PoPo) Superfamily.

Members of the YidH Family include YidH of E. coli which has 115 aas and 3 TMSs, the first TMS having a low level of hydrophobicity, the second, having a moderate level of hydrophobicity, and the third, having very hydrophobic character. These traits appear to be characteristic of most members of this family. The transmembrane α-helical nature of YidH has been established (Eichmann et al. 2014). Members of this family are found in bacteria, archaea and eukaryotes. In fungi, long homologues of ~ 350 aas have the 3 TMS DUF202 domain at its extreme C-terminus, and it has a pf02656 domain. VTC1 or PHM4 protein of Saccharomyces cerevisiae (9.B.51.1.6) has 129 aas and 3 TMSs. This protein corresponds to the C-terminal domain of polyphosphate polymerase (TC# 4..E.1) (Gerasimaitė et al. 2014). VTC proteins influence the vacuolar H+-ATPase (V-ATPase) as well as vacuolar H+ uptake. Like the V-ATPase V0 sector, VTCs are important factors in vacuolar membrane fusion (Müller et al. 2003). These proteins can be parts of the yeast (eukaryotic) Vacuolar (Acidocalcisome) Polyphosphate Polymerase (V-PPP) Family (TC# 4.E.1).